Reaction: (2E)-hexadecenoyl-CoA (MNXM1104633) + H2O (WATER) = (3R)-hydroxyhexadecanoyl-CoA (MNXM1106167)
Mass and charge balanced.

The same reaction in each source database:
- BiGG: 3-hydroxyhexadecanoylcoa = H2O H2O + Trans-Hexadec-2-enoyl-CoA
- Rhea: (3R)-hydroxyhexadecanoyl-CoA = (2E)-hexadecenoyl-CoA + H2O

Names: (S)-3-Hydroxyhexadecanoyl-CoA hydro-lyase Fatty acid elongation in mitochondria / Fatty acid metabolism; enoyl-CoA hydratase
EC numbers: 4.2.1.17 (enoyl-CoA hydratase)
Source identifiers: BiGG r0716, Rhea 39159
MetaNetX MNXR192056
